Relations of Homo sapiens CCDC27 in Comparative Toxicogenomics Database, through Pathway Commons

CCDC27 is affected by Resveratrol [PMID 23557933]; S-(1,2-dichlorovinyl)-L-cysteine [PMID 35811015]; aflatoxin B1 [PMID 27153756]; benzo[a]pyrene [PMID 27901495, 30157460]; valproic acid [PMID 29154799].